ZNF334: pathway-derived functional interactions
Reactome functional interaction network. Organism: Homo sapiens.

ZNF334 is acted on by [expression control] RAD21.